a hydroperoxide + [protein]-dithiol = [protein]-disulfide + an alcohol + H2O
Rhea reaction RHEA:10008

Participants:
- a hydroperoxide [peroxol]: CHEBI:35924; formula HO2R, charge 0; SMILES *OO
- [protein]-dithiol: GENERIC:10594; reactive part L-cysteine residue (CHEBI:29950, position C1); reactive part L-cysteine residue (CHEBI:29950, position C2)
- [protein]-disulfide: GENERIC:10593; reactive part L-cystine residue (CHEBI:50058)
- an alcohol [alcohol]: CHEBI:30879; formula HOR, charge 0; SMILES *O
- H2O [water]: CHEBI:15377; formula H2O, charge 0; SMILES O
Reaction SMILES (left to right): *OO.*N[C@@H](CS)C(*)=O.*N[C@@H](CS)C(*)=O>>*N[C@@H](CSSC[C@H](N*)C(*)=O)C(*)=O.*O.[H]O[H]
Status: approved, chemically balanced.
Gene Ontology function: GO:0051920 peroxiredoxin activity
General form of 3 reaction(s):
- a hydroperoxide + [thioredoxin]-dithiol = an alcohol + [thioredoxin]-disulfide + H2O (RHEA:62620)
- [glutaredoxin]-dithiol + a hydroperoxide = [glutaredoxin]-disulfide + an alcohol + H2O (RHEA:62624)
- [mycoredoxin]-L-dithiol + a hydroperoxide = [mycoredoxin]-L-disulfide + an alcohol + H2O (RHEA:62640)

Enzymes curated in Swiss-Prot (8 proteins, 8 organisms):
- Dirofilaria immitis (Canine heartworm): 1-Cys peroxiredoxin (O17433; experimental; PMID:10726990)
- Bacillus subtilis (strain 168): ykuU, Putative peroxiredoxin YkuU (O34564)
- Clostridium pasteurianum: Putative peroxiredoxin in rubredoxin operon (P23161)
- Escherichia coli (strain K12): osmC, Peroxiredoxin OsmC (P0C0L2)
- Lipomyces kononenkoae (Yeast): Putative peroxisomal peroxiredoxin (Q01116)
- Onchocerca volvulus: TSA, 1-Cys peroxiredoxin (P52570; by similarity)
- Shigella flexneri: osmC, Peroxiredoxin OsmC (P0C0L3)
- Trieres chinensis (Marine centric diatom) (Odontella sinensis): ycf42, Putative peroxiredoxin ycf42 (P49537)

Literature: PMID:12033427, PMID:9587003, PMID:12517450, PMID:10751410
